Pathway: NAD(+) biosynthesis
Organism: Azobacteroides pseudotrichonymphae genomovar. CFP2

Class: Cofactor biosynthesis

Sub-pathway: deamido-NAD(+) from nicotinate D-ribonucleotide
Step 1 of 1: Probable nicotinate-nucleotide adenylyltransferase, gene nadD (CFPG_403), UniProt B6YR44, EC 2.7.7.18
  nicotinate beta-D-ribonucleotide + ATP + H(+) = deamido-NAD(+) + diphosphate [RHEA:22860]
  Evidence for the pathway: by sequence model
